EC 2.8.1.B2: tRNA-5-methyluridine54 2-sulfurtransferase (BRENDA)

Protein in Saccharomyces cerevisiae: UBA4 (P38820) [Nakai 2008, Leidel 2009, Noma 2009]
Natural substrates and products in Saccharomyces cerevisiae: Uba4 might function as a sulfur carrier protein required for the s2 (second position) modification of cytosolic tRNAs [Nakai 2008]; Urm1p-terminal-Gly-AMP + Uba4-SSH -> Urm1p-terminal-Gly-COSH + Uba4-SH + AMP (Uba4p first adenylates and then directly transfers sulfur onto Urm1p. Thiolation function of Urm1p is critical to regulate cellular responses to nutrient starvation and oxidative stress conditions, most likely by increasing translation fidelity) [Leidel 2009]; Urm1p-terminal-Gly-AMP + Uba4-SSH -> Urm1p-terminal-Gly-COSH + Uba4-SH + AMP (the substrate Urm1 is an ubiquitin-related modifier involved in protein urmylation. UBA4 is required for cytoplasmic 2-thiouridine formation. Uba4p (a paralog of the ubiquitin-activating enzyme E1) is an enzyme in the ubiquitin-related pathway that activates the C-terminus of Urm1p to form the acyl-adenylated intermediate, then transfers the persulfide sulfur from its C-terminal rhodanese-like domain (RLD) to form thiocarboxylated Urm1p (Urm1p-COSH) by releasing AMP. Urm1p-COSH is a substrate of 2-thiouridine formation catalyzed by Ncs2p and Ncs6p. For protein urmylation, Urm1p-COSH is conjugated with Uba4p, then the putative E3 enzyme transfers Urm1p to target proteins such as Ahp1p) [Noma 2009]
Substrates and products in Saccharomyces cerevisiae: Urm1p-terminal-Gly-AMP + Uba4-SSH -> Urm1p-terminal-Gly-COSH + Uba4-SH + AMP (Uba4p first adenylates and then directly transfers sulfur onto Urm1p. Uba4p, consists of an amino N-terminal nucleotide-binding domain (NBD), followed by a MoeZ motif and a carboxy C-terminal rhodanese domain (RHD). Urm1p, adenylated by the nucleotide-binding domain (NBD) of Uba4p, is converted to a Urm1p-thiocarboxylate by Uba4p rhodanese domain (RHD). The sulfur is then passed onto U34 either directly or with the help of Ncs6p/Ncs2p) [Leidel 2009]; Uba4p has the potential to act as an acceptor of the persulfide sulfur from Nfs1p, but does not function as an activator for Nfs1p. It is proposed that the persulfide sulfur of Nfs1p is mainly transferred to the rhodanese-like domain 2 (RLD2) Cys259 of Tum1p, and the sulfur is then relayed to the RLD (Cys397) of Uba4p. In addition, direct sulfur transfer from Nfs1p to the RLD (Cys397) of Uba4p also takes place as a minor pathway [Noma 2009]; Urm1p-terminal-Gly-AMP + Uba4-SSH -> Urm1p-terminal-Gly-COSH + Uba4-SH + AMP (the C-terminal Gly of Urm1p is first activated by Uba4p to synthesize the acyl-adenylated intermediate, then thiocarboxylated by releasing AMP. The rhodanese-like domain (RLD) of UBA4 acts as a persulfide carrier) [Noma 2009]
Variants in Saccharomyces cerevisiae: C225S (when a plasmid harboring UBA4 with a C225S mutation is introduced into the DELTAUBA4 strain, no thiouridine formation of tRNAGlu can be observed, demonstrating that Cys225 is the active-site cysteine residue of UBA4 required for 2-thiouridine formation) [Noma 2009]; C397S (approximately half the fraction of tRNAGlu in the DELTAUBA4 strain can be 2-thiolated by the introduction of a plasmid encoding the wild-type UBA4. When pUBA4 C397S is introduced, no 2-thiouridine formation of tRNAGlu occurrs. Cys397 in the rhodanese-like domain (RLD) of UBA4 is critical for 2-thiouridine formation) [Noma 2009]
Subunits in Saccharomyces cerevisiae: domain structure of Uba4p, consists of an amino N-terminal nucleotide-binding domain (NBD), followed by a MoeZ motif and a carboxy C-terminal rhodanese domain (RHD). Urm1p, adenylated by the nucleotide-binding domain (NBD) of Uba4p, is converted to a Urm1p-thiocarboxylate by Uba4p rhodanese domain (RHD). The sulfur is then passed onto U34 either directly or with the help of Ncs6p/Ncs2p [Leidel 2009]
Temperature optimum in Saccharomyces cerevisiae: 30 °C (assay at) [Noma 2009]
Cloning in Saccharomyces cerevisiae: His-tagged Uba4p is recombinantly expressed in Escherichia coli strain Rosetta(DE3). The expression of the recombinant protein is induced by 2% lactose [Noma 2009]
Names used in Saccharomyces cerevisiae: Uba4 [Nakai 2008, Leidel 2009]; C-terminal domain of Uba4 [Leidel 2009]; rhodanese-like domain of UBA4 [Noma 2009]; Uba4p [Noma 2009]

Protein in Leishmania donovani: studied in [Sharma 2016]
Natural substrates and products in Leishmania donovani: Urm1p-terminal-Gly-AMP + Uba4-SSH -> Urm1p-terminal-Gly-COSH + Uba4-SH + AMP [Sharma 2016]
Localisation in Leishmania donovani: cytoplasm [Sharma 2016]
Subunits in Leishmania donovani: x * 50000, His6-tagged enzyme, SDS-PAGE [Sharma 2016]
Molecular weight in Leishmania donovani: 50000 Da [Sharma 2016]
Purification in Leishmania donovani: Ni-NTA column chromatography [Sharma 2016]
Names used in Leishmania donovani: Uba4 [Sharma 2016]

Protein in Homo sapiens: studied in [Juedes 2015]
Natural substrates and products in Homo sapiens: Urm1p-terminal-Gly-AMP + Uba4-SSH -> Urm1p-terminal-Gly-COSH + Uba4-SH + AMP (the enzyme activates Urm1 for urmylation and tRNA thiolation) [Juedes 2015]
Cloning in Homo sapiens: expressed in Saccharomyces cerevisiae [Juedes 2015]
Names used in Homo sapiens: Uba4 [Juedes 2015]

References:
[Nakai 2008] Nakai, Y.; Nakai, M.; Hayashi, H. Thio-modification of yeast cytosolic tRNA requires a ubiquitin-related system that resembles bacterial sulfur transfer systems. (2008), J. Biol. Chem., 283, 27469-27476.
[Leidel 2009] Leidel, S.; Pedrioli, P.G.; Bucher, T.; Brost, R.; Costanzo, M.; Schmidt, A.; Aebersold, R.; Boone, C.; Hofmann, K.; Peter, M. Ubiquitin-related modifier Urm1 acts as a sulphur carrier in thiolation of eukaryotic transfer RNA (2009), Nature, 458, 228-232.
[Noma 2009] Noma, A.; Sakaguchi, Y.; Suzuki, T. Mechanistic characterization of the sulfur-relay system for eukaryotic 2-thiouridine biogenesis at tRNA wobble positions (2009), Nucleic Acids Res., 37, 1335-1352.
[Juedes 2015] Juedes, A.; Ebert, F.; Baer, C.; Thuering, K.; Harrer, A.; Klassen, R.; Helm, M.; Stark, M.; Schaffrath, R. Urmylation and tRNA thiolation functions of ubiquitin-like Uba4 Urm1 systems are conserved from yeast to man (2015), FEBS Lett., 589, 904-909.
[Sharma 2016] Sharma, V.; Sharma, P.; Selvapandiyan, A.; Salotra, P. Leishmania donovani-specific Ub-related modifier-1: An early endosome-associated ubiquitin-like conjugation in Leishmania donovani (2016), Mol. Microbiol., 99, 597-610.